Acyclovir
Rattus norvegicus, Comparative Toxicogenomics Database, MeSH D000212

Acyclovir results in decreased expression of protein:
- Aqp2, Slc12a1, Slc17a1 (PMID 14675048)

Acyclovir results in decreased expression of mRNA:
- Slc12a1, Slc17a1 (PMID 14675048)

Acyclovir results in decreased activity of protein:
- Tdo2 (PMID 18665439)

Effects on cell and tissue processes:
- Acyclovir affects indole-containing compound metabolic process, in Prosencephalon (PMID 18665439)
- [Acyclovir affects indole-containing compound metabolic process] which affects the metabolism of and results in increased abundance of Hydroxyindoleacetic Acid, in Prosencephalon (PMID 18665439)
- Acyclovir inhibits the reaction [Quinolinic Acid results in increased membrane lipid catabolic process], in Brain (PMID 15969948)
- Acyclovir results in decreased post-embryonic eye morphogenesis, in Eye (PMID 24496639)
- Acyclovir results in decreased serotonin catabolic process, in Prosencephalon (PMID 18665439)
- [Acyclovir results in decreased serotonin catabolic process] which results in decreased chemical synthesis of Hydroxyindoleacetic Acid, in Prosencephalon (PMID 18665439)
- [Acyclovir results in decreased serotonin catabolic process] which results in increased abundance of Serotonin, in Prosencephalon (PMID 18665439)
